EC 4.1.1.28: aromatic-L-amino-acid decarboxylase (BRENDA) (part 5 of 11)
Reaction: L-Dopa = dopamine + CO2

Inhibitors (-) (continued):
- annexin 5 (endogenous inhibitor, identified and purified from human placenta presented in the membrane function, shows 30.4% inhibition by incubation of the human placenta samples in the presence of 0.34 unit ddc from mouse kidney homogenate. The inhibitor exhibits an optimum activity at 50 mM NaCl, pH 6.5, is heat labile and is deactivated by boiling. After incubation of the placental homogenate with proteinase K, inhibitory activity is partially abolished, suggesting that a population of inhibitor molecules is embedded in the membrane.); Mus musculus [Vassiliou 2008]
- apomorphine (inhibition in rat striatum); Rattus norvegicus [Hadjiconstantinou 2008]
- Benserazide; Mus musculus, Mammalia, Callithrix jacchus, Homo sapiens [Lindström 1986, Jung 1986, Tayarani-Binazir 2010, Bertoldi 2014]
- Benserazide (competitive inhibitor of L-Dopa, but a non-competitive inhibitor of 5-hydroxytryptophan); Homo sapiens [Allen 2009]
- Benserazide (intrastriatal inhibition of the enzyme prevents the appearance of L-dopa-induced dyskinetic movements at the lesioned side); Rattus norvegicus [Buck 2008]
- Benserazide (levels of intracellular dopamine after L-DOPA treatment (0.02 and 0.1 mM) are significantly decreased by the AADC inhibitor benserazide (0.02 mM) for 6-24 h exposure prior to L-DOPA treatment in PC12 cells, the 230%-350% increases in dopamine levels by L-DOPA are reduced to 187%-284% by benserazide for 6 h); Rattus norvegicus [Jin 2008]
- Benserazide (peripheral inhibitor); Rattus norvegicus [Matsushita 2009]
- benzerazide (Escherichia coli phagocytosis is blocked by benzerazide, revealing the involvement of Ddc activity in phagocytosis); Ceratitis capitata [Sideri 2008]
- beta-phenylethylamine; Micrococcus percitreus [Nakazawa 1987a]
- BH4; Cavia porcellus, Sus scrofa [Srinivasan 1978, Voltattorni 1987]
- bromocryptine (reduced AAAD activity in the striatum by acute and chronic treatment with the D2-like receptor agonist); Rattus norvegicus [Hadjiconstantinou 2008]
- carbidopa; Mammalia, Sus scrofa, Callithrix jacchus, Homo sapiens [Jung 1986, Lin 2010, Tayarani-Binazir 2010, Kokkinou 2009, Allen 2009]
- carbidopa (Escherichia coli phagocytosis is blocked by carbidopa, revealing the involvement of Ddc activity in phagocytosis); Ceratitis capitata [Sideri 2008]
- carbidopa (Thr82 is implicated in 4'-hydroxyl catechol ring binding); Homo sapiens [Bertoldi 2014]
- carbidopa (levels of intracellular dopamine after L-DOPA treatment (0.02 and 0.1 mM) are significantly decreased by the AADC inhibitor carbidopa (0.020 mM) for 6-24 h exposure prior to L-DOPA treatment in PC12 cells, the 230%-350% increases in dopamine levels by L-DOPA are reduced to 187%-284% by 153%-248% by carbidopa for 6 h); Rattus norvegicus [Jin 2008]
- carbidopa (non-competitive inhibitor); Mus musculus [Vassiliou 2008]
- carbidopa (strongly inhibited by increasing concentrations of carbidopa, at a concentration of 0.4 mM carbidopa the conversion of 3,4-dihydroxyphenylalanine is completely inhibited, at a concentration of 0.25 mM the conversion of 5-hydroxy-L-tryptophan is completely inhibited); Homo sapiens [Verbeek 2007]
- carbidopa (the compound is able to block the reaction at the Michaelis complex step in DDC); Homo sapiens [Sanchez-Jimenez 2016]
- Cd2+; Bos taurus [Siow 1990]
- Chalcone derivatives; Mammalia [Jung 1986]
- Clorgyline (reduced AAAD activity in the striatum by acute treatment with the dopamine receptor indirect agonist); Rattus norvegicus [Hadjiconstantinou 2008]
- Cu2+; Drosophila melanogaster, Bos taurus, Homo sapiens [Clark 1978, Siow 1990, Mappouras 1990]
- Cu2+ (CuCl2); Cytisus scoparius [Tocher 1972]
- Cu2+ (enzyme from pharate pupae, no effect on the enzyme from white prepupae); Ceratitis capitata [Bossinakou 1996]
- Cu2+ (strong); Calliphora vicina [Fragoulis 1975]
- Cys; Cytisus scoparius [Tocher 1972]
- D-5-hydroxytryptophan; Mammalia [Jung 1986]
- D-Dopa; Mammalia [Jung 1986]
- D-Trp; Mammalia [Jung 1986]
- D-tryptophan (non-competitive inhibitor); Catharanthus roseus [Facchini 2000]
- diethyldithiocarbamate; Cytisus scoparius [Tocher 1972]
- Difluoromethyldopa; Mammalia [Jung 1986]
- Dithiobisnitrobenzoate; Sus scrofa [Voltattorni 1987]
- dithiothreitol; Cytisus scoparius [Tocher 1972]
- DL-alpha-Difluoromethyl-beta-(3,4-dihydroxyphenyl)alanine; Sus scrofa [Voltattorni 1987]
- DL-alpha-Monofluoromethyl-beta-(3,4-dihydroxyphenyl)alanine; Mus musculus, Cavia porcellus, Sus scrofa, Mammalia [Lindström 1986, Lovenberg 1971, Voltattorni 1987, Jung 1986]
- DL-m-Tyr (tryptamine formation); Micrococcus percitreus [Nakazawa 1987a]
- DL-m-tyrosine (50% inhibition at 4 mM); Micrococcus percitreus [Nakazawa 1987b]
- dopamine; Rattus norvegicus, Micrococcus percitreus, Homo sapiens [Bender 1977, Nakazawa 1987a, Kokkinou 2009]
- dopamine (complete inhibition at 0.5 mM); Micrococcus percitreus [Nakazawa 1987b]
- dopamine (the conversion of 5-hydroxy-L-tryptophan is strongly inhibited by dopamine); Homo sapiens [Verbeek 2007]
- EDTA (weak); Cytisus scoparius [Tocher 1972]
- epigallocatechin-3-gallate (EGCG, the inhibitory effect is mediated by blocking the entrance to the catalytic site, therefore, preventing substrate binding); Homo sapiens [Sanchez-Jimenez 2016]
- epigallocatechin-3-gallate (direct inhibitory effect on both histidine decarboxylase and DOPA decarboxylase. Modeling of binding to the enzymes. Epigallocatechin-3-gallate does not affect the quaternary structure of the enzyme and remains stable in the active site throughout the entire trajectory. After 700 ps of simulation, epigallocatechin-3-gallate moves deeper into the active site. While adopting this conformation, epigallocatechin-3-gallate actually fills the binding pocket and blocks its entrance pathway); Sus scrofa [Ruiz-Perez 2012]
- epinephrine; Micrococcus percitreus [Nakazawa 1987a]
- epinephrine (30% inhibition at 4 mM); Micrococcus percitreus [Nakazawa 1987b]
- Ethynyl dopamine; Mammalia [Jung 1986]
- Fe2+ (enzyme from pharate pupae, no effect on the enzyme from white prepupae); Ceratitis capitata [Bossinakou 1996]
- Fluoromethyl dopamine; Mammalia [Jung 1986]
- Hg2+; Drosophila melanogaster, Bos taurus [Clark 1978, Siow 1990]
- Hg2+ (enzyme from pharate pupae, no effect on the enzyme from white prepupae); Ceratitis capitata [Bossinakou 1996]
- Hg2+ (strong); Calliphora vicina [Fragoulis 1975]
- histamine (1% inhibition at 4 mM); Micrococcus percitreus [Nakazawa 1987b]
- Hydroxycinnamic acid; Mammalia [Jung 1986]
- hydroxylamine; Sus scrofa, Mammalia [Voltattorni 1987, Jung 1986]
- Indole acetaldehyde; Phalaris aquatica [Baxter 1972]
- indole acetic acid; Phalaris aquatica [Baxter 1972]
- iodoacetamide; Sus scrofa [Voltattorni 1987]
- KCN; Cytisus scoparius [Tocher 1972]
- L-3,4-dihydroxyphenylalanine (tryptamine formation); Micrococcus percitreus [Nakazawa 1987a]
- L-alpha-Methyl-alpha-hydrazino-3,4-dihydroxyphenylpropionic acid; Sus scrofa [Voltattorni 1987]
- L-alpha-methyl-Dopa; Callithrix jacchus [Tayarani-Binazir 2010]
- L-Dopa (20.3% decrease in activity in corpus striatum following a 2 years treatment); Homo sapiens [Hadjiconstantinou 2008]
- L-Dopa (competitive inhibition, 98% inhibition at 1 mM); Micrococcus percitreus [Nakazawa 1987b]
- L-Dopa (reduced AAAD activity in the striatum by acute and chronic treatment with the dopamine receptor indirect agonist); Rattus norvegicus [Hadjiconstantinou 2008]
- L-Dopa (slight substrate inhibition is observed at high concentration of L-Dopa); Homo sapiens [Bertoldi 2009]
- L-Dopa (substrate inhibition); Sus scrofa [Bertoldi 2008]
- L-histidine (5% inhibition at 4 mM); Micrococcus percitreus [Nakazawa 1987b]
- L-mimosine (weak); Cytisus scoparius [Tocher 1972]
- L-Phe (tryptamine formation); Micrococcus percitreus [Nakazawa 1987a]
- L-phenylalanine (uncompetitive inhibition, 53% inhibition at 0.5 mM); Micrococcus percitreus [Nakazawa 1987b]
- L-Tyr (tryptamine formation); Micrococcus percitreus [Nakazawa 1987a]
- L-tyrosine (uncompetitive inhibition, 38% inhibition at 0.5 mM); Micrococcus percitreus [Nakazawa 1987b]
- mercaptoethanol; Cytisus scoparius [Tocher 1972]
- mercuribenzoate; Sus scrofa [Voltattorni 1987]
- Methyldopa; Rattus norvegicus [Bender 1977]
- Methyldopa (alpha-methyldopa); Mammalia [Jung 1986]
- N,N-Dimethyltryptamine; Phalaris aquatica [Baxter 1972]
- N-5'-Phosphopyridoxyl-L-dopa; Mammalia [Jung 1986]
- N-acetyldopamine; Calliphora vicina, Drosophila melanogaster [Fragoulis 1975, Clark 1978]
- N1-Seryl N2-(2,3,4-trihydroxybenzyl) hydrazine; Mammalia [Jung 1986]
- NaN3 (weak); Cytisus scoparius [Tocher 1972]
- NEM; Sus scrofa, Bos taurus [Voltattorni 1987, Siow 1990]
- NEM (1 mM, complete inhibition); Drosophila melanogaster [Clark 1978]
- norepinephrine; Micrococcus percitreus [Nakazawa 1987a]
- norepinephrine (40% inhibition at 4 mM); Micrococcus percitreus [Nakazawa 1987b]
- NSD-1015; Homo sapiens [Allen 2009]
- NSD-1015 (non-competitive inhibitor); Mus musculus [Vassiliou 2008]
- p-chloromercuribenzoic acid; Dirofilaria immitis [Tang 2001]
- Pargyline (reduced AAAD activity in the striatum by acute treatment with the dopamine receptor indirect agonist); Rattus norvegicus [Hadjiconstantinou 2008]
- PCMB; Cavia porcellus, Bos taurus [Lovenberg 1971, Siow 1990]
- pefabloc; Dirofilaria immitis [Tang 2001]
- Phenylthiourea; Cytisus scoparius [Tocher 1972]
- potassium bicarbonate (57% inhibition at 1 M); Micrococcus percitreus [Nakazawa 1987b]
- pyridoxal 5'-phosphate (inhibition at high concentrations, stimulation at lower concentration); Bos taurus [Nishigaki 1988]
- pyridoxal 5'-phosphate (optimal concentration for pharate pupae enzyme: 0.02 mM; optimal concentration for the white pupae enzyme: 0.4 mM); Ceratitis capitata [Bossinakou 1996]
- pyridoxamine phosphate (complete inhibition at 0.2 mM); Micrococcus percitreus [Nakazawa 1985]
- quinpirole (reduced AAAD activity in the striatum by chronic treatment with the D2-like receptor agonist); Rattus norvegicus [Hadjiconstantinou 2008]
- R-(+)-Amino-4,5-dihydroxy-1,2-7,8-tetrahydronaphthalene; Mammalia [Jung 1986]
- Semicarbazide; Cavia porcellus, Sus scrofa [Lovenberg 1971, Voltattorni 1987]
- serotonin; Mammalia [Jung 1986]
- serotonin (2% inhibition at 4 mM); Micrococcus percitreus [Nakazawa 1987b]
- serotonin (and/or its aldehyde, behaves as a mechanism-based inhibitor, product inhibition); Homo sapiens, Rattus norvegicus, Sus scrofa [Bertoldi 2014]
- testosterone propionate (repetitive treatment of female mice with testosterone propionate for 2 weeks elicits a marked decrease in renal DCC activity); Mus musculus [Lopez-Contreras 2008]
- Thiosemicarbazide; Sus scrofa [Voltattorni 1987]
- Thiourea; Cytisus scoparius [Tocher 1972]
- tryptamine; Phalaris aquatica [Baxter 1972]
- tryptamine (5% inhibition at 1 mM); Micrococcus percitreus [Nakazawa 1987b]
- tryptamine (competitive inhibitor); Catharanthus roseus [Facchini 2000]
- tyramine; Micrococcus percitreus [Nakazawa 1987a]
- tyramine (competitive inhibition, 71% inhibition at 0.5 mM); Micrococcus percitreus [Nakazawa 1987b]
- Vinyl dopamine; Mammalia [Jung 1986]
- Zn2+; Drosophila melanogaster, Bos taurus, Homo sapiens [Clark 1978, Siow 1990, Mappouras 1990]
- Zn2+ (enzyme from pharate pupae,no effect on the enzyme from white prepupae); Ceratitis capitata [Bossinakou 1996]

Ki:
- Samples containing varying amounts of the purified molecule are incubated in the presence of 0.34 U Ddc from mouse kidney homogenate at room temperature for 15 min. This results in an inhibitor quantity-dependent increase of Ddc activity inhibition. The inhibitory activity reaches saturation, when 1.8 microg of purified inhibitor are added to the reaction. Samples containing 0.9 microg of the purified inhibitor are incubated in the presence of 0.34 U Ddc from mouse kidney homogenate for varying time periods at room temperature, prior to estimation of their inhibitory activity. The purified molecule causes a time-dependent inhibition of Ddc, while there is no inhibitory activity at 0 min. The inhibitory activity is seen to reach a maximum effect at 30 min, before declining.; Mus musculus [Vassiliou 2008]
- 0.000036 mM for annexin 5 (inhibitor purified from mouse kidney homogenate ddc, classical non-competitive inhibitor); Mus musculus [Vassiliou 2008]
- 0.0005 mM for Amb2470350 (pH and temperature not specified in the publication); Homo sapiens [Bertoldi 2014]
- 0.0018 mM for 4-[(E)-[(3-phenyl-5-sulfanyl-4H-1,2,4-triazol-4-yl)imino]methyl]benzene-1,2-diol (pH 7.4, 25°C); Homo sapiens [Daidone 2012]
- 0.0023 mM for 4-[(E)-[[3-(4-chlorophenyl)-5-sulfanyl-4H-1,2,4-triazol-4-yl]imino]methyl]benzene-1,2-diol (pH 7.4, 25°C); Homo sapiens [Daidone 2012]
- 0.0044 mM for 2-[[(2-oxo-2,3-dihydro-1H-benzimidazol-5-yl)sulfonyl]amino]-N-phenylbenzamide (pH 7.4, 25°C); Homo sapiens [Daidone 2012]
- 0.0151 mM for 4-[(E)-[(3-phenyl-5-sulfanyl-4H-1,2,4-triazol-4-yl)imino]methyl]benzene-1,2,3-triol (pH 7.4, 25°C); Homo sapiens [Daidone 2012]
- 0.31 mM for tryptamine; Catharanthus roseus [Facchini 2000]
- 10 mM for L-Dopa (wild-type enzyme, the data of initial velocity for decarboxylation of L-dopa versus substrate concentration curiously exhibit a substrate-inhibition pattern that requires a modified version of the Michaelis-Menten equation.); Sus scrofa [Bertoldi 2008]
- 46 mM for alpha-methyl-DL-phenylalanine (pH and temperature not specified in the publication); Micrococcus percitreus [Nakazawa 1985]
- 5.7 mM for 5-hydroxy-L-tryptophan (wild-type enzyme, the data of initial velocity for decarboxylation of 5-hydroxy-L-tryptophan versus substrate concentration exhibit a substrate-inhibition pattern that requires a modified version of the Michaelis-Menten equation.); Sus scrofa [Bertoldi 2008]

IC50:
- 0.002-4 mM for 4-[(E)-[(3-phenyl-5-sulfanyl-4H-1,2,4-triazol-4-yl)imino]methyl]benzene-1,2-diol (pH 7.4, 25°C); Homo sapiens [Daidone 2012]
- 0.0063 mM for 4-[(E)-[[3-(4-chlorophenyl)-5-sulfanyl-4H-1,2,4-triazol-4-yl]imino]methyl]benzene-1,2-diol (pH 7.4, 25°C); Homo sapiens [Daidone 2012]
- 0.0067 mM for 4-[(E)-[(3-phenyl-5-sulfanyl-4H-1,2,4-triazol-4-yl)imino]methyl]benzene-1,2,3-triol (pH 7.4, 25°C); Homo sapiens [Daidone 2012]
- 0.0115 mM for 3-[2-hydroxy-5-[3-(4-hydroxy-3-methoxyphenyl)propyl]-4-methoxyphenyl]-2-[3-(4-hydroxy-3-methoxyphenyl)-2-oxopropyl]-5-methoxycyclohexa-2,5-diene-1,4-dione (pH not specified in the publication, temperature not specified in the publication); Homo sapiens [Ren 2014]
- 0.0168 mM for 2-[[(2-oxo-2,3-dihydro-1H-benzimidazol-5-yl)sulfonyl]amino]-N-phenylbenzamide (pH 7.4, 25°C); Homo sapiens [Daidone 2012]
- 0.0216 mM for 2-[1-[4-hydroxy-5-[3-(3-hydroxy-4-methoxyphenyl)propyl]-2-methoxyphenyl]-3-(4-hydroxy-3-methoxyphenyl)propyl]-5-methoxycyclohexa-2,5-diene-1,4-dione (pH not specified in the publication, temperature not specified in the publication); Homo sapiens [Ren 2014]
- 0.33 mM for dopamine (inhibits the conversion of 5-hydroxy-L-tryptophan); Homo sapiens [Verbeek 2007]

KM:
- Michaelis-Menten kinetics; Homo sapiens, Sus scrofa, Rattus norvegicus [Bertoldi 2014]
- 0.000095 mM for L-Dopa (dopamine formation, mutant enzyme K303A, in 50 mM HEPES, pH 7.5, at 25°C); Homo sapiens [Bertoldi 2009]
- 0.00083 mM for dopamine (mutant enzyme K303A, in 50 mM HEPES, pH 7.5, at 25°C); Homo sapiens [Bertoldi 2009]
- 0.00092 mM for L-Dopa (aldehyde formation, mutant enzyme K303A, in 50 mM HEPES, pH 7.5, at 25°C); Homo sapiens [Bertoldi 2009]
- 0.016 mM for 5-hydroxytryptophan; Homo sapiens [Sumi 1990]
- 0.02 mM for 5-hydroxytryptophan; Cavia porcellus [Lovenberg 1971]
- 0.028 mM for L-Dopa (decarboxylation reaction, pH and temperature not specified in the publication); Homo sapiens [Bertoldi 2014]
- 0.0291 mM for L-tryptophanyl-7-amido-4-methylcoumarin (pH6.5-7.5, 37°C); Dirofilaria immitis [Tang 2001]
- 0.0321 mM for L-phenylalanyl-7-amido-4-methylcoumarin (pH6.5-7.5, 37°C); Dirofilaria immitis [Tang 2001]
- 0.034 mM for L-Dopa (in 50 mM sodium phosphate buffer, pH 7.2, 0.1 mM pargyline, 0.17 mM ascorbic acid, 0.1 mM EDTA, 1 mM beta-mercaptoethanol, 0.01 mMM pyridoxal 5'-phosphate and 0.5 mM L-Dopa, at 30°C); Mus musculus [Duchemin 2010]
- 0.035 mM for L-Dopa (pH 7.5, 25°C, anaerobiosis); Sus scrofa [Bertoldi 2000]
- 0.0351 mM for Tyr-7-amido-4-methylcoumarin (pH6.5-7.5, 37°C); Dirofilaria immitis [Tang 2001]
- 0.038 mM for L-5-hydroxytryptophan (pH 7.5, 25°C, anaerobiosis); Sus scrofa [Bertoldi 2000]
- 0.039 mM for 3,4-dihydroxyphenylalanine (enzyme from pharate pupae); Ceratitis capitata [Bossinakou 1996]
- 0.047 mM for L-5-hydroxytryptophan (in the presence of 0.07 mM pyridoxal 5'-phosphate, in 167 mM sodium phosphate pH 8.0, at 37°C); Homo sapiens [Allen 2010]
- 0.049 mM for 5-hydroxy-L-tryptophan (wild-type enzyme); Sus scrofa [Bertoldi 2008]
- 0.049 mM for L-tryptophan (pH 5.0-5.6, 36°C); Penicillium raistrickii [Niedens 1999]
- 0.0505 mM for dopamine (wild type enzyme, in 50 mM HEPES, pH 7.5, at 25°C); Homo sapiens [Bertoldi 2009]
- 0.052 mM for 3,4-dihydroxyphenylalanine (pH 7.0, 32°C); Locusta migratoria [Nagy 2002]
- 0.053 mM for L-5-hydroxytryptophan (in the absence of pyridoxal 5'-phosphate); Homo sapiens [Allen 2010]
- 0.058 mM for L-Dopa (wild-type enzyme); Sus scrofa [Bertoldi 2008]
- 0.0625 mM for 3,4-dihydroxyphenylalanine (enzyme from white prepupae); Ceratitis capitata [Bossinakou 1996]
- 0.066 mM for 5-hydroxytryptamine; Rattus norvegicus [Jebai 1997]
- 0.07 mM for L-Dopa (decarboxylation reaction, pH and temperature not specified in the publication); Sus scrofa [Bertoldi 2014]
- 0.0703 mM for L-Dopa (pH 7.5, 25°C, aerobiosis); Sus scrofa [Bertoldi 2000]
- 0.074 mM for 3,4-dihydroxyphenylalanine; Homo sapiens [Sumi 1990]
- 0.084 mM for L-tyrosine (pH 7.0, 32°C); Locusta migratoria [Nagy 2002]
- 0.086 mM for L-Dopa (decarboxylation reaction, pH and temperature not specified in the publication); Rattus norvegicus [Bertoldi 2014]
- 0.087 mM for 3,4-dihydroxyphenylalanine (recombinant enzyme); Bos taurus [Park 1992]
- 0.091 mM for L-Dopa (pH 6.8, 25°C); Sus scrofa [Borri Voltattorni 2002]
- 0.092 mM for L-Dopa (pH 8., 30°C); Pseudomonas putida [Koyanagi 2012]
- 0.095 mM for L-tryptophan (mutant Y348F, pH 7., 25°C); Catharanthus roseus [Torrens-Spence 2013a]
- 0.0952 mM for 3,4-dihydroxyphenylalanine (native enzyme); Bos taurus [Park 1992]
- 0.099 mM for L-phenylalanine (pH 5.0-5.6, 36°C); Penicillium raistrickii [Niedens 1999]
- 0.1-2 mM for L-tryptophan (wild-type, pH 7., 25°C); Catharanthus roseus [Torrens-Spence 2013a]
- 0.12 mM for L-o-Tyr; Sus scrofa [Voltattorni 1987]
- 0.13 mM for L-Dopa (pH 8.0, 37°C); Homo sapiens [Siaterli 2003]
- 0.14 mM for 3,4-dihydroxyphenylalanine; Rattus norvegicus [Jebai 1997]
- 0.14 mM for 3,4-dihydroxyphenylalanine (brain enzyme); Bos taurus [Nishigaki 1988]
- 0.155 mM for L-5-hydroxytryptophan (pH 7.5, 25°C, aerobiosis); Sus scrofa [Bertoldi 2000]
- 0.16 mM for 3,4-dihydroxyphenylalanine; Rattus norvegicus, Bos taurus [Ando-Yamamoto 1987, Nishigaki 1988]
- 0.18 mM for 3,4-dihydroxyphenylalanine; Sus scrofa [Voltattorni 1987]
- 0.23 mM for 5-hydroxytryptophan; Sus scrofa [Voltattorni 1987]
- 0.23 mM for 5-hydroxytryptophan (pH 7.0, 32°C); Locusta migratoria [Nagy 2002]
- 0.28 mM for 3,4-dihydroxyphenylalanine; Calliphora vicina [Fragoulis 1975]
- 0.307 mM for L-Dopa (in the absence of pyridoxal 5'-phosphate, in 500 mM sodium phosphate pH 7.0, at 37°C); Homo sapiens [Allen 2010]
- 0.333 mM for L-Dopa (in the presence of 0.07 mM pyridoxal 5'-phosphate, in 500 mM sodium phosphate pH 7.0, at 37°C); Homo sapiens [Allen 2010]
- 0.35 mM for L-tryptophan (pH 8.0, 35°C); Bacillus atrophaeus [Yuwen 2013]
- 0.4 mM for 3,4-dihydroxyphenylalanine; Cavia porcellus [Lovenberg 1971, Zhu 1995]
- 0.49 mM for 5-hydroxy-L-tryptophan (in 167 mM phosphate buffer, pH 7.0, containing 39 mM dithiotreitol and 0.167 mM NaEDTA, for 2 h at 37°C); Homo sapiens [Verbeek 2007]
- 0.52 mM for L-m-Tyr; Sus scrofa [Voltattorni 1987]
- 0.62 mM for 3,4-dihydroxyphenylalanine (in 167 mM phosphate buffer, pH 7.0, containing 39 mM dithiotreitol and 0.167 mM NaEDTA, for 2 h at 37°C); Homo sapiens [Verbeek 2007]
- 0.7 mM for 6-fluoro-DOPA (pH 6.8, 25°C); Sus scrofa [Borri Voltattorni 2002]
- 0.872 mM for L-phenylalanine (pH 8.0, 35°C); Bacillus atrophaeus [Yuwen 2013]
- 0.92 mM for L-tyrosine (at pH 7.9); Solanum lycopersicum [Tieman 2006]
- 0.95 mM for 2-fluoro-DOPA (pH 6.8, 25°C); Sus scrofa [Borri Voltattorni 2002]
- 0.98 mM for L-Phe; Micrococcus percitreus [Nakazawa 1981a]
- 1 mM for 3,4-dihydroxyphenylalanine (enzyme form TYDC1 and TYDC2); Papaver somniferum [Facchini 1995]
- 1 mM for L-Tyr (enzyme form TYDC1 and TYDC2); Papaver somniferum [Facchini 1995]
- 1.064 mM for L-tyrosine (pH 5.0-5.6, 36°C); Penicillium raistrickii [Niedens 1999]
- 1.1 mM for L-Tyr; Micrococcus percitreus [Nakazawa 1981a]
- 13 mM for Tyr; Cavia porcellus [Lovenberg 1971]
- 2.2 mM for L-3,4-dihydroxyphenylalanine (determined in homogenates of renal cortex of 3/4 nephrectomized rats after 26 weeks); Rattus norvegicus [Moreira-Rodrigues 2009]
- 2.3 mM for 3,4-dihydroxyphenylalanine; Micrococcus percitreus [Nakazawa 1981a]
- 2.4 mM for L-Trp; Micrococcus percitreus [Nakazawa 1974a, Nakazawa 1981a]
- 2.4 mM for L-tryptophan (at pH 9.0 and 30°C); Micrococcus percitreus [Nakazawa 1981b, Nakazawa 1974b]
- 2.4 mM for L-tryptophan (pH and temperature not specified in the publication); Micrococcus percitreus [Nakazawa 1985]
- 2.6 mM for L-3,4-dihydroxyphenylalanine (determined in homogenates of renal cortex of sham surgery rats (control) after 10 weeks); Rattus norvegicus [Moreira-Rodrigues 2009]
- 2.6 mM for L-3,4-dihydroxyphenylalanine (determined in homogenates of renal cortex of sham surgery rats (control) after 26 weeks); Rattus norvegicus [Moreira-Rodrigues 2009]
- 2.9 mM for L-3,4-dihydroxyphenylalanine (determined in homogenates of renal cortex of 3/4 nephrectomized rats after 10 weeks); Rattus norvegicus [Moreira-Rodrigues 2009]
- 20 mM for Phe; Cavia porcellus [Lovenberg 1971]
- 22 mM for His; Cavia porcellus [Lovenberg 1971]
- 3 mM for Trp; Cavia porcellus [Lovenberg 1971]
- 3.3 mM for 3,4-dihydroxyphenylalanine; Mus musculus [Lindström 1986]
- 3.3 mM for L-Tyr; Drosophila melanogaster [Clark 1978]
- 3.35 mM for 5-fluoro-DOPA (pH 6.8, 25°C); Sus scrofa [Borri Voltattorni 2002]
- 4.27 mM for L-Dopa (wild type enzyme, in 50 mM HEPES, pH 7.5, at 25°C); Homo sapiens [Bertoldi 2009]

References:
[Tocher 1972] Tocher, R.D.; Tocher, C.S. DOPA decarboxylase in Cytisus scoparius (1972), Phytochemistry, 11, 1661-1667.
[Nakazawa 1974a] Nakazawa, H.; Kumagai, H.; Yamada, H. Constitutive aromatic L-amino acid decarboxylase from Micrococcus percitreus (1974), Biochem. Biophys. Res. Commun., 61, 75-82.
[Baxter 1972] Baxter, C.; Slaytor, M. Partial purification and some properties of tryptophan decarboxylase from Phalaris tuberosa (1972), Phytochemistry, 11, 2763-2766.
[Bender 1977] Bender, D.A.; Coulson, W.F. Aromatic amino acid decarboxylase: pH-dependence of substrates and inhibitors (1977), Biochem. Soc. Trans., 5, 1353-1356.
[Lindström 1986] Lindström, P. Aromatic-L-amino-acid decarboxylase activity in mouse pancreatic islets (1986), Biochim. Biophys. Acta, 884, 276-281.
[Nakazawa 1987a] Nakazawa, H.; Kumagai, H.; Yamada, H. Inhibition of aromatic L-amino acid decarboxylase from Micrococcus percitreus by substrate analogs (1987), Agric. Biol. Chem., 51, 2531-2537.
[Lovenberg 1971] Lovenberg, W. Aromatic L-amino acid decarboxylase (guinea pig kidney) (1971), Methods Enzymol., 17B, 652-656.
[Fragoulis 1975] Fragoulis, E.G.; Sekeris, C.E. Purification and characteristics of DOPA-decarboxylase from the integument of Calliphora vicina larvae (1975), Arch. Biochem. Biophys., 168, 15-25.
[Clark 1978] Clark, W.C.; Pass, P.S.; Venkataraman, B.; Hodgetts, R.B. Dopa decarboxylase from Drosophila melanogaster. Purification, characterization and an analysis of mutants (1978), Mol. Gen. Genet., 162, 287-297.
[Srinivasan 1978] Srinivasan, K.; Awapara, J. Substrate specificity and other properties of dopa decarboxylase from guinea pig kidneys (1978), Biochim. Biophys. Acta, 526, 597-604.
[Nakazawa 1981a] Nakazawa, H.; Kumagai, H.; Yamada, H. Aromatic L-amino acid decarboxylase from Micrococcus percitreus. Purification, crystallization and properties (1981), Agric. Biol. Chem., 45, 2543-2552.
[Ando-Yamamoto 1987] Ando-Yamamoto, M.; Hayashi, H.; Sugiyama, H.; Fukui, H.; Watanabe, T.; Wada, H. Purification of L-DOPA decarboxylase from rat liver and production of polyclonal and monoclonal antibodies against it (1987), J. Biochem., 101, 405-414.
[Voltattorni 1987] Voltattorni, C.B.; Giartosio, A.; Turano, C. Aromatic-L-amino acid decarboxylase from pig kidney (1987), Methods Enzymol., 142, 179-187.
[Nishigaki 1988] Nishigaki, I.; Ichinose, H.; Tamai, K.; Nagatsu, T. Purification of aromatic L-amino acid decarboxylase from bovine brain with a monoclonal antibody (1988), Biochem. J., 252, 331-335.
[Jung 1986] Jung, M.J. Substrates and Inhibitors of aromatic amino acid decarboxylase (1986), Bioorg. Chem., 14, 429-443.
[Zhu 1995] Zhu, M.Y.; Juorio, A.V. Aromatic L-amino acid decarboxylase: biological characterization and functional role (1995), Gen. Pharmacol., 26, 681-696.
[Facchini 1995] Facchini, P.J.; de Luca, V. Expression in Escherichia coli and partial characterization of two tyrosine/dopa decarboxylases from opium poppy (1995), Phytochemistry, 38, 1119-1126.
[Sumi 1990] Sumi, C.; Ichinose, H.; Nagatsu, T. Characterization of recombinant human aromatic L-amino acid decarboxylase expressed in COS cells (1990), J. Neurochem., 55, 1075-1078.
[Siow 1990] Siow, Y.L.; Dakshinamurti, K. Purification of dopa decarboxylase from bovine striatum (1990), Mol. Cell. Biochem., 94, 121-131.
[Mappouras 1990] Mappouras, D.G.; Stiakakis, J.; Fragoulis, E.G. Purification and characterization of L-DOPA decarboxylase from human kidney (1990), Mol. Cell. Biochem., 94, 147-156.
[Bossinakou 1996] Bossinakou, K.S.; Fragoulis, E.G. Purification and characterization of L-dopa decarboxylase from pharate pupae of Ceratitis capitata. A comparison with the enzyme purified from the white prepupae (1996), Comp. Biochem. Physiol. B, 113, 213-220.
[Jebai 1997] Jebai, F.; Hanoun, N.; Hamon, M.; Thibault, J.; Peltre, G.; Gros, F.; Krieger, M. Expression, purification, and characterization of rat aromatic L-amino acid decarboxylase in Escherichia coli (1997), Protein Expr. Purif., 11, 185-194.
[Park 1992] Park, D.H.; Kim, K.T.; Choi, M.U.; Samanta, H.; Joh, T.H. Characterization of bovine aromatic L-amino acid decarboxylase expressed in a mouse cell line: comparison with native enzyme (1992), Mol. Brain Res., 16, 232-238.
[Borri Voltattorni 2002] Borri Voltattorni, C.; Bertoldi, M.; Bianconi, S.; Deng, W.p.; Wong, K.; Kim, I.; Herbert, B.; Kirk, K.L. Behavior of fluorinated analogs of L-(3,4-dihydroxyphenyl)alanine and L-threo-(3,4-dihydroxyphenyl)serine as substrates for Dopa decarboxylase (2002), Biochem. Biophys. Res. Commun., 295, 107-111.
[Bertoldi 2000] Bertoldi, M.; Borri Voltattorni, C. Reaction of dopa decarboxylase with L-aromatic amino acids under aerobic and anaerobic conditions (2000), Biochem. J., 352, 533-538.
[Tang 2001] Tang, L.; Frank, G. Identification and characterization of an aromatic amino acid decarboxylase from the filarial nematode, Dirofilaria immitis (2001), Biol. Chem., 382, 115-122.
[Niedens 1999] Niedens, B.R.; Parker, S.R.; Stierle, D.B.; Stierle, A.A. First fungal aromatic L-amino acid decarboxylase from a paclitaxel-producing Penicillium raistrickii (1999), Mycologia, 91, 619-626.
[Nagy 2002] Nagy, L.; Hiripi, L. Role of tyrosine, DOPA and decarboxylase enzymes in the synthesis of monoamines in the brain of the locust (2002), Neurochem. Int., 41, 9-16.
[Siaterli 2003] Siaterli, M.Z.; Vassilacopoulou, D.; Fragoulis, E.G. Cloning and expression of human placental L-Dopa decarboxylase (2003), Neurochem. Res., 28, 797-803.
[Facchini 2000] Facchini, P.J.; Huber-Allanach, K.L.; Tari, L.W. Plant aromatic L-amino acid decarboxylases: evolution, biochemistry, regulation, and metabolic engineering applications (2000), Phytochemistry, 54, 121-138.
[Verbeek 2007] Verbeek, M.M.; Geurtz, P.B.; Willemsen, M.A.; Wevers, R.A. Aromatic L-amino acid decarboxylase enzyme activity in deficient patients and heterozygotes (2007), Mol. Genet. Metab., 90, 363-369.
[Tieman 2006] Tieman, D.; Taylor, M.; Schauer, N.; Fernie, A.R.; Hanson, A.D.; Klee, H.J. Tomato aromatic amino acid decarboxylases participate in synthesis of the flavor volatiles 2-phenylethanol and 2-phenylacetaldehyde (2006), Proc. Natl. Acad. Sci. USA, 103, 8287-8292.
[Bertoldi 2008] Bertoldi, M.; Cellini, B.; Montioli, R.; Borri Voltattorni, C. Insights into the mechanism of oxidative deamination catalyzed by DOPA decarboxylase (2008), Biochemistry, 47, 7187-7195.
[Hadjiconstantinou 2008] Hadjiconstantinou, M.; Neff, N.H. Enhancing aromatic L-amino acid decarboxylase activity: implications for L-DOPA treatment in Parkinsons disease (2008), CNS Neurosci. Ther., 14, 340-351.
[Jin 2008] Jin, C.M.; Yang, Y.J.; Huang, H.S.; Lim, S.C.; Kai, M.; Lee, M.K. Induction of dopamine biosynthesis by l-DOPA in PC12 cells: implications of L-DOPA influx and cyclic AMP (2008), Eur. J. Pharmacol., 591, 88-95.
[Matsushita 2009] Matsushita, N.; Misu, Y.; Goshima, Y. In vivo antagonism of the behavioral responses to L-3-,4-dihydroxyphenylalanine by L-3-,4-dihydroxyphenylalanine cyclohexyl ester in conscious rats (2009), Eur. J. Pharmacol., 605, 109-113.
[Sideri 2008] Sideri, M.; Tsakas, S.; Markoutsa, E.; Lampropoulou, M.; Marmaras, V.J. Innate immunity in insects: surface-associated dopa decarboxylase-dependent pathways regulate phagocytosis, nodulation and melanization in medfly haemocytes (2008), Immunology, 123, 528-537.
[Lopez-Contreras 2008] Lopez-Contreras, A.J.; Galindo, J.D.; Lopez-Garcia, C.; Castells, M.T.; Cremades, A.; Penafiel, R. Opposite sexual dimorphism of 3,4-dihydroxyphenylalanine decarboxylase in the kidney and small intestine of mice (2008), J. Endocrinol., 196, 615-624.
[Moreira-Rodrigues 2009] Moreira-Rodrigues, M.; Sampaio-Maia, B.; Pestana, M. Renal dopaminergic system activity in rat remnant kidney up to twenty-six weeks after surgery (2009), Life Sci., 84, 409-414.
[Buck 2008] Buck, K.; Ferger, B. Intrastriatal inhibition of aromatic amino acid decarboxylase prevents L-DOPA-induced dyskinesia: A bilateral reverse in vivo microdialysis study in 6-hydroxydopamine lesioned rats (2008), Neurobiol. Dis., 29, 210-220.
[Vassiliou 2008] Vassiliou, A.G.; Fragoulis, E.G.; Vassilacopoulou, D. Detection, purification and identification of an endogenous inhibitor of L-dopa decarboxylase activity from human placenta (2008), Neurochem. Res., 34, 1089-1100.
[Bertoldi 2009] Bertoldi, M.; Voltattorni, C.B. Multiple roles of the active site lysine of Dopa decarboxylase (2009), Arch. Biochem. Biophys., 488, 130-139.
[Lin 2010] Lin, Y.L.; Gao, J. Internal proton transfer in the external pyridoxal 5'-phosphate Schiff base in dopa decarboxylase (2010), Biochemistry, 49, 84-94.
[Tayarani-Binazir 2010] Tayarani-Binazir, K.A.; Jackson, M.J.; Fisher, R.; Zoubiane, G.; Rose, S.; Jenner, P. The timing of administration, dose dependence and efficacy of dopa decarboxylase inhibitors on the reversal of motor disability produced by L-DOPA in the MPTP-treated common marmoset (2010), Eur. J. Pharmacol., 635, 109-116.
[Allen 2010] Allen, G.F.; Neergheen, V.; Oppenheim, M.; Fitzgerald, J.C.; Footitt, E.; Hyland, K.; Clayton, P.T.; Land, J.M.; Heales, S.J. Pyridoxal 5’-phosphate deficiency causes a loss of aromatic L-amino acid decarboxylase in patients and human neuroblastoma cells, implications for aromatic L-amino acid decarboxylase and vitamin B(6) deficiency states (2010), J. Neurochem., 114, 87-96.
[Kokkinou 2009] Kokkinou, I.; Fragoulis, E.G.; Vassilacopoulou, D. The U937 macrophage cell line expresses enzymatically active L-Dopa decarboxylase (2009), J. Neuroimmunol., 216, 51-58.
[Allen 2009] Allen, G.F.; Land, J.M.; Heales, S.J. A new perspective on the treatment of aromatic L-amino acid decarboxylase deficiency (2009), Mol. Genet. Metab., 97, 6-14.
[Duchemin 2010] Duchemin, A.M.; Neff, N.H.; Hadjiconstantinou, M. Aromatic L-amino acid decarboxylase phosphorylation and activation by PKGIalpha in vitro (2010), J. Neurochem., 114, 542-552.
[Ren 2014] Ren, J.; Zhang, Y.; Jin, H.; Yu, J.; Zhou, Y.; Wu, F.; Zhang, W. Novel inhibitors of human DOPA decarboxylase extracted from Euonymus glabra Roxb. (2014), ACS Chem. Biol., 9, 897-903.
[Torrens-Spence 2013a] Torrens-Spence, M.P.; Liu, P.; Ding, H.; Harich, K.; Gillaspy, G.; Li, J. Biochemical evaluation of the decarboxylation and decarboxylation-deamination activities of plant aromatic amino acid decarboxylases (2013), J. Biol. Chem., 288, 2376-2387.
[Ruiz-Perez 2012] Ruiz-Perez, M.V.; Pino-Angeles, A.; Medina, M.A.; Sanchez-Jimenez, F.; Moya-Garcia, A.A. Structural perspective on the direct inhibition mechanism of EGCG on mammalian histidine decarboxylase and DOPA decarboxylase (2012), J. Chem. Inf. Model., 52, 113-119.
[Koyanagi 2012] Koyanagi, T.; Nakagawa, A.; Sakurama, H.; Yamamoto, K.; Sakurai, N.; Takagi, Y.; Minami, H.; Katayama, T.; Kumagai, H. Eukaryotic-type aromatic amino acid decarboxylase from the root colonizer Pseudomonas putida is highly specific for 3,4-dihydroxyphenyl-L-alanine, an allelochemical in the rhizosphere (2012), Microbiology, 158, 2965-2974.
[Daidone 2012] Daidone, F.; Montioli, R.; Paiardini, A.; Cellini, B.; Macchiarulo, A.; Giardina, G.; Bossa, F.; Borri Voltattorni, C. Identification by virtual screening and in vitro testing of human DOPA decarboxylase inhibitors (2012), PLoS ONE, 7, e31610.
[Yuwen 2013] Yuwen, L.; Zhang, F.; Chen, Q.; Lin, S.; Zhao, Y.; Li, Z. The role of aromatic L-amino acid decarboxylase in bacillamide C biosynthesis by Bacillus atrophaeus C89 (2013), Sci. Rep., 3, 1753.
[Nakazawa 1981b] Nakazawa, H.; Kumagai, H.; Yamada, H. Aromatic L-amino acid decarboxylase from Micrococcus percitreus purification, crystallization and properties (1981), Agric. Biol. Chem., 45, 2543-2552 .
[Nakazawa 1985] Nakazawa, H. Decarboxylation reaction of alpha-methyl amino acid catalyzed by aromatic L-amino acid decarboxylase from Micrococcus percitreus (1985), Agric. Biol. Chem., 49, 159-165 .
[Nakazawa 1987b] Nakazawa, H. Inhibition of aromatic L-amino acid decarboxylase from Micrococcus percitreus by substrate analogs (1987), Agric. Biol. Chem., 51, 2531-2537 .
[Nakazawa 1974b] Nakazawa, H.; Kumagai, H.; Yamada, H. Constitutive aromatic L-amino acid decarboxylase from Micrococcus percitreus (1974), Biochem. Biophys. Res. Commun., 61, 75-82 .
[Bertoldi 2014] Bertoldi, M. Mammalian dopa decarboxylase structure, catalytic activity and inhibition (2014), Arch. Biochem. Biophys., 546, 1-7 .
[Sanchez-Jimenez 2016] Sanchez-Jimenez, F.; Pino-Angeles, A.; Rodriguez-Lopez, R.; Morales, M.; Urdiales, J.L. Structural and functional analogies and differences between histidine decarboxylase and aromatic l-amino acid decarboxylase molecular networks biomedical implications (2016), Pharmacol. Res., 114, 90-102 .